Caption: Schematic diagram summarizing the mechanisms of how microRNA-124 play a role in atherosclerosis.
Paper: MicroRNA-124 inhibits macrophage cell apoptosis via targeting p38/MAPK signaling pathway in atherosclerosis development. Xue Liang, et al. Aging (Albany NY). 2020 Jul 15;12(13):13005-13022. PMC7377888, F8
Pathway figure: Schematic diagram summarizing the mechanisms of how microRNA-124 play a role in atherosclerosis
